N-hydroxyurethane
Cricetulus griseus, Comparative Toxicogenomics Database, MeSH C011286

N-hydroxyurethane results in increased mutagenesis of gene:
- HPRT1 (PMID 4069149)
